GPI16, Gpi16p (Saccharomyces cerevisiae S288c)
==============================================

Lipid-related gene in the LIPID MAPS Proteome Database (LMP007410). Gene ID 856595. UniProt P38875.

Synonyms: -
Alternate names: Gpi16p
Function: Component of the GPI transamidase complex. Involved in transfer of GPI to proteins. {ECO:0000269 PubMed:11483512, ECO:0000269 PubMed:11598210}.
Pathway: Glycolipid biosynthesis; glycosylphosphatidylinositol- anchor biosynthesis.
Ptm: The disulfide bond between GPI8 and GPI16 is important for normal enzyme activity. {ECO:0000250}.
Similarity: Belongs to the PIGT family. {ECO:0000305}.
Subcellular Location: Endoplasmic reticulum membrane {ECO:0000269 PubMed:11598210}; Single-pass type I membrane protein {ECO:0000269 PubMed:11598210}.
Subunit: Forms a complex with CDC91, GPI17, GPI8 and GAA1. {ECO:0000269 PubMed:11598210}.
KEGG pathways: Glycosylphosphatidylinositol(GPI)-anchor biosynthesis; Metabolic pathways
GO function: GPI-anchor transamidase activity (IMP)
GO process: attachment of GPI anchor to protein (IMP)
GO component: GPI-anchor transamidase complex (IDA)
Domains: GPI transamidase component PIG-T